Pathway figure: Schematic illustration of the signaling transduction pathway in tPA-induced NFKB activation
Paper: Tissue Plasminogen Activator Activates NF-κB through a Pathway Involving Annexin A2/CD11b and Integrin-Linked Kinase. Ling Lin, et al. J Am Soc Nephrol. 2012 Aug;23(8):1329-1338. PMC3402285, F7
Possible Homo sapiens genes, matched automatically to the figure's text: ILK, CSF2RA, ITGAM, NFKB1

Caption: Schematic illustration of the signaling transduction pathway in tPA-induced NF-κB activation. tPA promotes the interaction and aggregation of annexin A2 and CD11b, inducing the clustering and outside-in signaling of CD11b integrin, which leads to the activation of the downstream ILK, phosphorylation of IκB, and subsequent activation of NF-κB pathway. (A–C) Blockade of any step within this signaling cascade by various strategies eliminates tPA-induced NF-κB activation. (D) Ectopic expression of wild-type ILK mimics tPA effect.
